Pathway figure: Nootkatone Inhibits Ferroptosis by Regulating Arachidonic Acid Metabolism Pathways
Paper: Key Components of PPEO in Antagonizing Cerebral Ischemic Reperfusion Injury in Rats by Regulating Ferroptosis Through Arachidonic Acid Metabolic Pathway. Zilong Du, et al. Curr Issues Mol Biol. 2025 Nov;47(11). PMC12651068, F14
Automatic matches of the figure's words to Homo sapiens gene names (unchecked): LPCAT3, ACSL4, ALOX15, GPX4

Caption: Nootkatone Inhibits Ferroptosis by Regulating Arachidonic Acid Metabolism Pathways. The yellow arrows represent inhibitory effects, the red arrows represent promoting effects, and the other arrows represent substance conversion or enzymatic catalytic directions. PE-AA: Phosphatidylethanolamine-Arachidonic Acid, PLA2: Phospholipase A2, LPC: Lysophosphatidylcholine, AA: Arachidonic Acid, COX-2: Cyclooxygenase-2, PGG2: Prostaglandin G2, PGH2: Prostaglandin H2, ALOX15: 15-Lipoxygenase, 15-HpETE: 15-Hydroperoxyeicosatetraenoic Acid, GPX4: Glutathione Peroxidase 4, 15-HETE: 15-Hydroxyeicosatetraenoic Acid, AA-CoA: Arachidonyl-Coenzyme A, ACSL4: Acyl-CoA Synthetase Long-Chain Family Member 4, LPCAT3: Lysophosphatidylcholine Acyltransferase 3, PE-15-HpETE: Phosphatidylethanolamine-15-Hydroperoxyeicosatetraenoic Acid, PE-15-HETE: Phosphatidylethanolamine-15-Hydroxyeicosatetraenoic Acid
